Module: Assimilatory sulfate reduction, sulfate => H2S
KEGG module M00176
Class: Pathway modules > Energy metabolism > Sulfur metabolism

Reaction steps:
(1) Sulfate => Adenylyl sulfate. ATP + Sulfate <=> Diphosphate + Adenylyl sulfate (R00529, EC 2.7.7.4); catalysed by bifunctional enzyme CysN/CysC (cysNC, K00955), sulfate adenylyltransferase subunit 1 (cysN, K00956), sulfate adenylyltransferase subunit 2 (cysD, K00957), sulfate adenylyltransferase (sat, met3, K00958). Genes: budding yeast MET3; E. coli cysN, cysD.
(2) Adenylyl sulfate => 3'-Phosphoadenylyl sulfate. ATP + Adenylyl sulfate <=> ADP + 3'-Phosphoadenylyl sulfate (R00509, EC 2.7.1.25); catalysed by adenylylsulfate kinase (cysC, K00860), bifunctional enzyme CysN/CysC (cysNC, K00955). Genes: budding yeast MET14; Arabidopsis APK, APK3, AKN2, APK4; E. coli cysC.
(3) 3'-Phosphoadenylyl sulfate => Sulfite. Thioredoxin + 3'-Phosphoadenylyl sulfate <=> Thioredoxin disulfide + Sulfite + Adenosine 3',5'-bisphosphate (R02021, EC 1.8.4.8); catalysed by phosphoadenosine phosphosulfate reductase (cysH, K00390). Genes: budding yeast MET16; E. coli cysH.
(4) Sulfite => Hydrogen sulfide. Hydrogen sulfide + 3 NADP+ + 3 H2O <=> Sulfite + 3 NADPH + 3 H+ (R00858, EC 1.8.1.2); catalysed by sulfite reductase (NADPH) flavoprotein alpha-component (cysJ, K00380), sulfite reductase (NADPH) hemoprotein beta-component (cysI, K00381). Genes: budding yeast MET10, MET5; E. coli cysJ, cysI. Alternatively: Hydrogen sulfide + 6 Oxidized ferredoxin + 3 H2O <=> Sulfite + 6 Reduced ferredoxin + 6 H+ (R00859, EC 1.8.7.1); catalysed by sulfite reductase (ferredoxin) (sir, K00392). Genes: Arabidopsis SIR.

Required orthologs, block by block:
(1) [complex of sulfate adenylyltransferase (sat, met3, K00958) + adenylylsulfate kinase (cysC, K00860)] or [complex of bifunctional enzyme CysN/CysC (cysNC, K00955) + sulfate adenylyltransferase subunit 2 (cysD, K00957)] or [complex of sulfate adenylyltransferase subunit 1 (cysN, K00956) + sulfate adenylyltransferase subunit 2 (cysD, K00957) + adenylylsulfate kinase (cysC, K00860)]
(2) phosphoadenosine phosphosulfate reductase (cysH, K00390)
(3) [complex of sulfite reductase (NADPH) flavoprotein alpha-component (cysJ, K00380) + sulfite reductase (NADPH) hemoprotein beta-component (cysI, K00381)] or sulfite reductase (ferredoxin) (sir, K00392)

Logical definition:
(K00958+K00860,K00955+K00957,K00956+K00957+K00860) K00390 (K00380+K00381,K00392)

Organisms with the complete set:
  3421 genomes: Bacteria 3226, Fungi 170, Archaea 21, Protists 3, Plants 1
  Including Saccharomyces cerevisiae (budding yeast), Escherichia coli K-12 MG1655, Bacillus subtilis subsp. subtilis 168

Pathways:
  Sulfur metabolism (map00920)
  Metabolic pathways (map01100)
  Microbial metabolism in diverse environments (map01120)
  Sulfur cycle (map01320)

References:
  Grein F et al. Unifying concepts in anaerobic respiration: Insights from dissimilatory sulfur metabolism. Biochim Biophys Acta 1827:145-60 (2013) doi:10.1016/j.bbabio.2012.09.001
